asperaculane E (cpd39021) in ModelSEED biochemistry

formula C15H21O3, charge -1; SMILES CC1=CC[C@@H]2/C(=C(\C)C(=O)[O-])CC[C@@]2(C)[C@@H](O)C1; InChIKey UBTZCHHLMCBTIV-WDHFGGHWSA-M

ChEBI 155909

Formed in:
- O2 + asperaculane D + reduced [NADPH--hemoprotein reductase] <=> H2O + H+ + asperaculane E + oxidized [NADPH--hemoprotein reductase] (rxn55783)
Consumed in:
- 2 O2 + asperaculane E + 2 reduced [NADPH--hemoprotein reductase] <=> 3 H2O + CO2 + H+ + aculene D + 2 oxidized [NADPH--hemoprotein reductase] (rxn55784)
- O2 + asperaculane E + reduced [NADPH--hemoprotein reductase] <=> H2O + H+ + asperaculane G + oxidized [NADPH--hemoprotein reductase] (rxn55785)